Relations of Homo sapiens ALDH1A2 in Comparative Toxicogenomics Database, through Pathway Commons
This database curates links between chemicals and genes. Its gene-to-gene pairs are inferred by rule, often only because both genes are linked to the same chemical, so the cited papers may not show a direct effect.

ALDH1A2 catalyses a step that precedes the step catalysed by CYP1A1 [PMID 10862743, 10874126, 12547725, 16166285, 16368932, 16818722 and 4 more]; CYP26A1 [PMID 10862743, 12091498, 12547725, 16166285, 16368932, 16818722 and 6 more]; CYP2C8 [PMID 10862743, 10874126, 12547725, 16166285, 16368932, 16818722 and 4 more]; CYP2C9 [PMID 10862743, 10874126, 12547725, 16166285, 16368932, 16818722 and 4 more]; CYP3A4 [PMID 10862743, 10874126, 12547725, 16166285, 16368932, 16818722 and 4 more].
ALDH1A2 changes the state of AKR1C3 [PMID 10862743, 12547725, 16166285, 16368932, 16818722, 16982809 and 4 more]; ALB [PMID 10862743, 12547725, 16166285, 16368932, 16569428, 16608438 and 7 more]; AMBP [PMID 10862743, 12547725, 16166285, 16368932, 16461020, 16818722 and 4 more]; ANGPT2 [PMID 10862743, 12547725, 16166285, 16368932, 16818722, 16982809 and 4 more]; APOA2 [PMID 8668150, 10862743, 12547725, 16166285, 16368932, 16818722 and 4 more]; APOD [PMID 10862743, 12547725, 16166285, 16368932, 16818722, 16982809 and 4 more]; APP [PMID 10862743, 12547725, 16166285, 16368932, 16818722, 16982809 and 5 more]; AREG [PMID 10862743, 12547725, 16166285, 16368932, 16818722, 16982809 and 4 more]; ATG12 [PMID 10862743, 12547725, 16166285, 16368932, 16818722, 16982809 and 4 more]; ATG5 [PMID 10862743, 12547725, 16166285, 16368932, 16818722, 16982809 and 4 more]; BAX [PMID 10862743, 12547725, 16166285, 16242776, 16368932, 16818722 and 4 more]; BID [PMID 10862743, 12547725, 16166285, 16368932, 16818722, 16982809 and 4 more]; BTG2 [PMID 10862743, 12547725, 16166285, 16368932, 16782888, 16818722 and 4 more]; CAMK2G [PMID 10862743, 12547725, 16166285, 16368932, 16818722, 16982809 and 4 more]; CASP3 [PMID 10862743, 12547725, 15703382, 16135400, 16166285, 16242776 and 16 more]; CASP7 [PMID 10862743, 12547725, 16166285, 16166294, 16368932, 16818722 and 4 more]; CASP8 [PMID 10862743, 12547725, 16135400, 16166285, 16242776, 16368932 and 6 more]; CASP9 [PMID 10862743, 12547725, 16166285, 16166294, 16368932, 16818722 and 7 more]; CCNA2 [PMID 10862743, 12012012, 12547725, 16166285, 16368932, 16818722 and 4 more]; CCNE1 [PMID 10862743, 12547725, 16166285, 16368932, 16765349, 16766008 and 5 more]; CCNH [PMID 10862743, 12547725, 16166285, 16368932, 16818722, 16935935 and 4 more]; CD1D [PMID 10862743, 12547725, 16166285, 16368932, 16818722, 16982809 and 4 more]; CDK2 [PMID 10862743, 12012012, 12547725, 16166285, 16368932, 16765349 and 6 more]; CEBPA [PMID 10862743, 12547725, 16166285, 16226872, 16325577, 16368932 and 6 more]; CEBPB [PMID 10862743, 12547725, 16166285, 16352814, 16368932, 16818722 and 6 more].
ALDH1A2 changes the state of CEBPE [PMID 10862743, 12547725, 16166285, 16368932, 16818722, 16982809 and 4 more]; CRABP2 [PMID 7704533, 8493914, 10862743, 11909957, 12547725, 15866176 and 14 more]; CREBBP [PMID 10862743, 12547725, 16166285, 16368932, 16417649, 16757381 and 6 more]; CRIPTO [PMID 10862743, 12547725, 16166285, 16368932, 16818722, 16954206 and 4 more]; CRIPTO3 [PMID 10862743, 12547725, 16166285, 16368932, 16818722, 16954206 and 4 more]; CXCL12 [PMID 10862743, 12547725, 16166285, 16368932, 16818722, 16982809 and 4 more]; CXCL16 [PMID 10862743, 12547725, 16142401, 16166285, 16368932, 16818722 and 4 more]; CXCL8 [PMID 10862743, 12547725, 16166285, 16368932, 16818722, 16982809 and 5 more]; CYP26A1 [PMID 10862743, 12547725, 16166285, 16368932, 16818722, 16982809 and 4 more]; CYP26B1 [PMID 10862743, 12547725, 16166285, 16368932, 16818722, 16982809 and 4 more]; CYP26C1 [PMID 10862743, 12547725, 16166285, 16368932, 16818722, 16982809 and 4 more]; CYP7A1 [PMID 10862743, 12547725, 16166285, 16368932, 16818722, 16982809 and 4 more]; DAXX [PMID 10862743, 12547725, 16166285, 16368932, 16818722, 16982809 and 4 more]; DFFA [PMID 10862743, 12547725, 16166285, 16368932, 16818722, 16982809 and 5 more]; DPYSL2 [PMID 10862743, 12547725, 16166285, 16368932, 16818722, 16982809 and 4 more]; DRD2 [PMID 10862743, 12547725, 16166285, 16368932, 16818722, 16982809 and 4 more]; FOLR2 [PMID 10862743, 12547725, 16166285, 16368932, 16740727, 16818722 and 4 more]; FOS [PMID 10862743, 12547725, 16166285, 16368932, 16818722, 16982809 and 4 more]; GDNF [PMID 10862743, 12547725, 16166285, 16368932, 16818722, 16849523 and 4 more]; H3-4 [PMID 10862743, 12547725, 15959780, 16166285, 16368932, 16818722 and 4 more]; H4C1 [PMID 10862743, 12547725, 16166285, 16368932, 16818722, 16982809 and 4 more]; H4C11 [PMID 10862743, 12547725, 16166285, 16368932, 16818722, 16982809 and 4 more]; H4C12 [PMID 10862743, 12547725, 16166285, 16368932, 16818722, 16982809 and 4 more]; H4C13 [PMID 10862743, 12547725, 16166285, 16368932, 16818722, 16982809 and 4 more]; H4C14 [PMID 10862743, 12547725, 16166285, 16368932, 16818722, 16982809 and 4 more].
ALDH1A2 changes the state of H4C15 [PMID 10862743, 12547725, 16166285, 16368932, 16818722, 16982809 and 4 more]; H4C16 [PMID 10862743, 12547725, 16166285, 16368932, 16818722, 16982809 and 4 more]; H4C2 [PMID 10862743, 12547725, 16166285, 16368932, 16818722, 16982809 and 4 more]; H4C3 [PMID 10862743, 12547725, 16166285, 16368932, 16818722, 16982809 and 4 more]; H4C4 [PMID 10862743, 12547725, 16166285, 16368932, 16818722, 16982809 and 4 more]; H4C5 [PMID 10862743, 12547725, 16166285, 16368932, 16818722, 16982809 and 4 more]; H4C6 [PMID 10862743, 12547725, 16166285, 16368932, 16818722, 16982809 and 4 more]; H4C8 [PMID 10862743, 12547725, 16166285, 16368932, 16818722, 16982809 and 4 more]; H4C9 [PMID 10862743, 12547725, 16166285, 16368932, 16818722, 16982809 and 4 more]; HAS2 [PMID 10862743, 12547725, 16166285, 16368932, 16818722, 16982809 and 4 more]; HGF [PMID 10862743, 11223164, 12547725, 16166285, 16368932, 16818722 and 5 more]; HNF4A [PMID 10862743, 12547725, 16166285, 16368932, 16818722, 16982809 and 4 more]; IFNG [PMID 10862743, 11970994, 12547725, 16166285, 16368932, 16818722 and 5 more]; IGF2 [PMID 10862743, 12547725, 16166285, 16368932, 16680587, 16818722 and 4 more]; IGF2R [PMID 10862743, 12547725, 16166285, 16368932, 16680587, 16818722 and 4 more]; IL10 [PMID 10862743, 12547725, 16166285, 16368932, 16818722, 16872382 and 5 more]; IL12A [PMID 10862743, 12547725, 16166285, 16368932, 16818722, 16982809 and 4 more]; IL12B [PMID 10862743, 12547725, 16166285, 16368932, 16818722, 16982809 and 4 more]; IL1B [PMID 10862743, 12547725, 16166285, 16368932, 16818722, 16982809 and 4 more]; IL2 [PMID 10862743, 12421932, 12547725, 16166285, 16368932, 16818722 and 4 more]; IL4 [PMID 10862743, 12547725, 16166285, 16368932, 16818722, 16872382 and 4 more]; IL6 [PMID 10862743, 12547725, 16166285, 16368932, 16818722, 16982809 and 4 more]; INS [PMID 10862743, 12547725, 16166285, 16368932, 16473924, 16818722 and 4 more]; IRF1 [PMID 10862743, 12547725, 16166285, 16368932, 16530516, 16818722 and 4 more]; ITGAV [PMID 10862743, 11369141, 11718225, 12547725, 16166285, 16368932 and 5 more].
ALDH1A2 changes the state of ITGB1 [PMID 10862743, 11369141, 11718225, 12547725, 16166285, 16368932 and 5 more]; JUN [PMID 10862743, 12547725, 16166285, 16368932, 16818722, 16982809 and 4 more]; LCN1 [PMID 10862743, 12547725, 16166285, 16368932, 16461020, 16818722 and 4 more]; LCN2 [PMID 10862743, 12547725, 16166285, 16368932, 16671099, 16818722 and 4 more]; MAPT [PMID 10862743, 12547725, 16166285, 16368932, 16417947, 16818722 and 5 more]; MED1 [PMID 10862743, 12547725, 16166285, 16368932, 16818722, 16982809 and 4 more]; MIR223 [PMID 10862743, 12547725, 16166285, 16325577, 16368932, 16818722 and 4 more]; MMP2 [PMID 10862743, 12547725, 16166285, 16368932, 16818722, 16982809 and 5 more]; NCOA1 [PMID 10862743, 12547725, 15578590, 16166285, 16368932, 16818722 and 4 more]; NCOA2 [PMID 10862743, 12547725, 15578590, 16166285, 16368932, 16818722 and 4 more]; NCOA3 [PMID 10862743, 12547725, 15578590, 16166285, 16368932, 16456540 and 6 more]; NFIA [PMID 10862743, 12547725, 16166285, 16325577, 16368932, 16818722 and 4 more]; NOS2 [PMID 10862743, 12547725, 16166285, 16368932, 16818722, 16982809 and 4 more]; NPHS1 [PMID 10862743, 12547725, 12660332, 16166285, 16368932, 16818722 and 4 more]; NPM1 [PMID 10862743, 12547725, 16166285, 16368932, 16818722, 16982809 and 4 more]; NR1I3 [PMID 10862743, 12547725, 16166285, 16368932, 16818722, 16982809 and 4 more]; NR4A1 [PMID 10862743, 12547725, 14592536, 16166285, 16368932, 16818722 and 4 more]; NR6A1 [PMID 10862743, 12547725, 16166285, 16368932, 16818722, 16954206 and 4 more]; OBP2A [PMID 10862743, 12547725, 16166285, 16368932, 16461020, 16818722 and 4 more]; PARP1 [PMID 10862743, 12547725, 14519626, 16166285, 16168621, 16368932 and 9 more]; PAX3 [PMID 10862743, 12547725, 16166285, 16368932, 16818722, 16982809 and 4 more]; PCNA [PMID 10862743, 12547725, 16055921, 16166285, 16368932, 16818722 and 4 more]; PDK4 [PMID 10862743, 12547725, 16166285, 16368932, 16757381, 16818722 and 4 more]; PML [PMID 10862743, 12130515, 12547725, 16166285, 16368932, 16818722 and 6 more]; POU2F1 [PMID 10862743, 12547725, 16166285, 16352814, 16368932, 16818722 and 4 more].
ALDH1A2 changes the state of PPARG [PMID 10862743, 12547725, 14506281, 16166285, 16368932, 16818722 and 4 more]; PPP2CA [PMID 10862743, 12547725, 16166285, 16206244, 16368932, 16818722 and 4 more]; PRAME [PMID 10862743, 12547725, 16166285, 16179254, 16368932, 16818722 and 4 more]; PRMT1 [PMID 10862743, 12547725, 16166285, 16368932, 16782888, 16818722 and 4 more]; PTGDS [PMID 10862743, 12547725, 16166285, 16368932, 16461020, 16818722 and 5 more]; PTK2 [PMID 10862743, 11369141, 12431242, 12547725, 14519626, 15688020 and 28 more]; RARA [PMID 1318502, 10862743, 12130515, 12547725, 14592536, 15171703 and 22 more]; RARB [PMID 10862743, 12547725, 15958702, 15959780, 16166285, 16368932 and 9 more]; RARG [PMID 1318502, 9144408, 10862743, 12504905, 12547725, 15615532 and 16 more]; RB1 [PMID 10862743, 12547725, 16166285, 16226872, 16368932, 16818722 and 4 more]; RBL2 [PMID 10862743, 12547725, 16166285, 16206244, 16368932, 16818722 and 4 more]; RBP1 [PMID 10862743, 12547725, 16166285, 16368932, 16818722, 16982809 and 4 more]; RBP4 [PMID 10862743, 12547725, 16166285, 16368932, 16461020, 16818722 and 4 more]; RORB [PMID 10862743, 12547725, 16166285, 16368932, 16818722, 16982809 and 4 more]; RXRA [PMID 10862743, 12547725, 14592536, 15171703, 16166285, 16368932 and 14 more]; RXRB [PMID 10862743, 12547725, 15958702, 16166285, 16368932, 16818722 and 5 more]; RXRG [PMID 10862743, 12547725, 16166285, 16368932, 16818722, 16982809 and 4 more]; SAT1 [PMID 10862743, 12547725, 14506281, 16166285, 16368932, 16818722 and 4 more]; SCN2A [PMID 10862743, 12547725, 16166285, 16368932, 16818722, 16982809 and 4 more]; SIN3A [PMID 10862743, 12547725, 16166285, 16368932, 16782888, 16818722 and 4 more]; SLCO1A2 [PMID 10862743, 12547725, 16166285, 16368932, 16818722, 16982809 and 4 more]; SNAP25 [PMID 10862743, 12547725, 16166285, 16368932, 16818722, 16982809 and 4 more]; SP1 [PMID 10862743, 12547725, 16166285, 16368932, 16740727, 16757381 and 6 more]; SPI1 [PMID 10862743, 12547725, 16166285, 16352814, 16368932, 16818722 and 4 more]; SPTAN1 [PMID 10862743, 12547725, 16166285, 16368932, 16818722, 16826196 and 4 more].
ALDH1A2 changes the state of TFAP2A [PMID 10862743, 12547725, 16166285, 16368932, 16818722, 16982809 and 5 more]; TGFA [PMID 10862743, 12547725, 16166285, 16368932, 16473924, 16818722 and 4 more]; TGFB1 [PMID 10862743, 12547725, 16166285, 16368932, 16818722, 16982809 and 4 more]; TGFB2 [PMID 10862743, 12547725, 15970678, 16166285, 16368932, 16473924 and 5 more]; THRB [PMID 10862743, 12547725, 16166285, 16368932, 16818722, 16982809 and 4 more]; TP53 [PMID 10862743, 12547725, 15674351, 16166285, 16368932, 16818722 and 4 more]; TUBB3 [PMID 10862743, 12547725, 16166285, 16368932, 16818722, 16982809 and 4 more]; VDR [PMID 10862743, 12547725, 16166285, 16368932, 16818722, 16982809 and 4 more]; VEGFA [PMID 10862743, 12547725, 16096774, 16116481, 16166285, 16368932 and 7 more]; XAF1 [PMID 10862743, 12547725, 16166285, 16368932, 16530516, 16818722 and 4 more]; ZMYND8 [PMID 10862743, 12547725, 16166285, 16368932, 16818722, 16982809 and 4 more].
ALDH1A2 controls production of all-trans-retinoic acid [PMID 8493914, 10862743, 12547725, 16166285, 16368932, 16818722 and 6 more].
ALDH1A2 has its expression controlled by CEBPA [PMID 32623605]; NOG [PMID 27188386]; PPARG.
ALDH1A2 is affected by 2,3,7,8-tetrachlorodibenzodioxine [PMID 22298810, 34747641]; 2-palmitoylglycerol [PMID 37199045]; 4-(diethylamino)benzaldehyde; BKM120 [PMID 36139627]; Bisphenol B [PMID 34186270]; CGP 52608 [PMID 28238834]; CHIR 99021 [PMID 31711903]; Copper [PMID 20971185]; Doxylamine succinate [PMID 31711903]; Lactic Acid [PMID 30851411]; Rosiglitazone [PMID 16982809]; S-(1,2-dichlorovinyl)-L-cysteine [PMID 35811015]; WIN 18446 [PMID 12547725, 30958995]; abacavir [PMID 31711903]; aflatoxin B1 [PMID 27153756]; all-trans-retinoic acid [PMID 20530235, 31711903]; arsenite(3-) [PMID 18929588, 23974009]; benzaldehydes [PMID 22079344]; benzo[a]pyrene [PMID 27901495]; bisphenol A [PMID 31601247]; bisphenol F [PMID 34186270]; butyric acid [PMID 34581912]; choline [PMID 17616785]; cobalt dichloride [PMID 19320972]; cylindrospermopsin [PMID 23726867].
ALDH1A2 is affected by dabigatran [PMID 31711903]; daidzein [PMID 27424125]; daidzein 7-O-beta-D-glucoside [PMID 27424125]; dioxygen [PMID 26516004]; disulfiram [PMID 22079344]; dorsomorphin [PMID 27188386]; doxorubicin [PMID 29803840]; entinostat [PMID 26272509, 27188386]; ethylene glycol [PMID 31711903]; ethylparaben [PMID 37690743]; fulvestrant [PMID 31601247]; genistein [PMID 27424125]; genistein 7-O-beta-D-glucoside [PMID 27424125]; glycitein [PMID 27424125]; glycitin [PMID 27424125]; isotretinoin [PMID 31711903]; lipopolysaccharide [PMID 35811015]; methamphetamine [PMID 25290377]; methylmercury chloride [PMID 28001369]; metoclopramide [PMID 31711903]; nickel atom [PMID 25583101]; nilotinib [PMID 31711903]; ozone [PMID 35430440]; panobinostat [PMID 26272509, 27188386]; phenylmercury acetate [PMID 26272509, 27188386].
ALDH1A2 is affected by phenytoin [PMID 31711903]; silicon dioxide [PMID 23806026, 25895662]; sodium arsenite [PMID 28589171]; sotorasib [PMID 36139627]; thalidomide [PMID 31711903]; thapsigargin [PMID 29453283]; trametinib [PMID 36139627]; trichostatin A [PMID 15901671, 24935251, 26705709]; triclosan [PMID 30510588]; tris(2-butoxyethyl) phosphate [PMID 29024780]; tunicamycin [PMID 29453283]; valproic acid [PMID 15901671, 21427059, 24935251, 26272509, 27188386, 27693483 and 8 more].
ALDH1A2 is in a complex with RORA.